Synechococcus phage DNA endonuclease V
KEGG ortholog K27509
